PAFAH2 (Homo sapiens): relations recorded in HumanCyc
These relations were computed from reaction records, so a cited paper may support only one of the underlying steps.

PAFAH2 catalyses a step that follows the step catalysed by LPCAT1; LPCAT2.
PAFAH2 catalyses a step that precedes the step catalysed by ACSS1; ACSS2 [PMID 7669037, 8028668, 8955149, 9494101, 10843999, 12623130 and 2 more]; ACSS3; LPCAT1; LPCAT2.
PAFAH2 controls consumption of 2-acetyl-1-alkyl-sn-glycero-3-phosphocholine [PMID 7669037, 8028668, 8955149].
PAFAH2 controls production of 1-alkyl-sn-glycero-3-phosphocholine [PMID 7669037, 8028668, 8955149]; acetate [PMID 7669037, 8028668, 8955149].